Curated chemical-gene interactions, Comparative Toxicogenomics Database
Organism: Rattus norvegicus

Interactions in context:
- the compound inhibits the reaction [Carbon Tetrachloride results in increased secretion of AFP protein] (PMID 1711115)
- the compound inhibits the reaction [Carbon Tetrachloride results in decreased expression of ALB protein] (PMID 1711115)
- the compound inhibits the reaction [Carbon Tetrachloride results in increased activity of GPT protein] (PMID 1711115)

Effects on cell and tissue processes:
- the compound inhibits the reaction [Carbon Tetrachloride results in increased bilirubin transport], in Serum (PMID 1711115)
- the compound inhibits the reaction [Carbon Tetrachloride results in increased ornithine carbamoyltransferase activity], in Serum (PMID 1711115)

Compound: 3,7,11,15-tetramethyl-2,4,6,10,14-hexadecapentaenoic acid (MeSH C034534)
